Possible Homo sapiens genes, matched automatically to the figure's text: TNF, RIPK1, TRADD, TRAF2, TAB2

Caption: 1 Trimeric TNF binds to TNFR1 on the cell-surface membrane of target cells and induces oligomerization of the receptor. 2 TRADD and RIPK1 are recruited to the intracellular domains of TNF/TNFR1 through their ‘death domain’. These proteins then recruit TRAF2/5 and cIAP1/2 to form TNF/TNFR1 complex I. 3 cIAP1/2 adds K63-linked ubiquitin chains to RIPK1, allowing for the recruitment of LUBAC and TAB2/3. TAB2/3 recruits TAB1 and TAK1. TAK1 then activates the MAPK signalling pathway. 4 LUBAC adds M1-linked ubiquitin chains to RIPK1 and potentially generates K63/M1-linked hybrids. M1- and K63/M1- linked ubiquitin chains on RIPK1 allow for the recruitment of the IKK complex through NEMO. Recruitment of the IKK complex to TNFR1 brings it in proximity to TAK1, which phosphorylates and activates IKK2. 5 IKK2 phosphorylates IκBα, leading to its ubiquitin-mediated proteasomal degradation and liberation of NF-κB, thus activating the NF-κB signalling pathway
Paper: Cellular heterogeneity in TNF/TNFR1 signalling: live cell imaging of cell fate decisions in single cells. Marcus K. Preedy, et al. Cell Death Dis. 2024 Mar;15(3). PMC10928192, F1
Pathway figure: TNF/TNFR1 signalling through complex I
